Pathway figure: Canonical Wnt signalling pathway
Paper: Role of nanotechnology and gene delivery systems in TRAIL-based therapies. George E Naoum, et al. Ecancermedicalscience. 2016;10:660. PMC4990059, Figure 2
Possible Homo sapiens genes, matched automatically to the figure's text: CTNNB1, APC, GSK3B

Caption: The canonical Wnt signalling pathway. Reused with permission of [].
